coenzyme-B sulfoethylthiotransferase
Rhea reaction RHEA:12532

Enzyme classification: EC 2.8.4.1, coenzyme-B sulfoethylthiotransferase
Equation: coenzyme B + methyl-coenzyme M = coenzyme M-coenzyme B heterodisulfide + methane
Left side:
- coenzyme B [coenzyme B(3−)]: CHEBI:58596; formula C11H19NO7PS, charge -3; SMILES C[C@@H](OP(=O)([O-])[O-])[C@H](NC(=O)CCCCCCS)C(=O)[O-]
- methyl-coenzyme M [methyl-CoM(1−)]: CHEBI:58286; formula C3H7O3S2, charge -1; SMILES CSCCS(=O)(=O)[O-]
Right side:
- coenzyme M-coenzyme B heterodisulfide [CoM-S-S-CoB(4−)]: CHEBI:58411; formula C13H22NO10PS3, charge -4; SMILES C[C@@H](OP(=O)([O-])[O-])[C@H](NC(=O)CCCCCCSSCCS(=O)(=O)[O-])C(=O)[O-]
- methane: CHEBI:16183; formula CH4, charge 0; SMILES C
Reaction SMILES (left to right): C[C@@H](OP(=O)([O-])[O-])[C@H](NC(=O)CCCCCCS)C(=O)[O-].CSCCS(=O)(=O)[O-]>>[H]C([H])([H])[H].C[C@@H](OP(=O)([O-])[O-])[C@H](NC(=O)CCCCCCSSCCS(=O)(=O)[O-])C(=O)[O-]
Status: approved, chemically balanced.
Gene Ontology function: GO:0050524 coenzyme-B sulfoethylthiotransferase activity
Cross-references: M-CSA M0156; MetaCyc METHYL-COM-HTP-RXN; KEGG R04541

Enzymes curated in Swiss-Prot (38 proteins, 11 organisms):
- Methanosarcina thermophila: Methyl-coenzyme M reductase subunit alpha (P22948; physiological direction left-to-right; experimental; PMID:2013570); Methyl-coenzyme M reductase subunit beta (P22949; physiological direction left-to-right; experimental; PMID:2013570); Methyl-coenzyme M reductase subunit gamma (P22950; physiological direction left-to-right; experimental; PMID:2013570)
- Methanothermobacter marburgensis (strain ATCC BAA-927 / DSM 2133 / JCM 14651 / NBRC 100331 / OCM 82 / Marburg) (Methanobacterium thermoautotrophicum): mrtB, Methyl-coenzyme M reductase II subunit beta (D9PXZ6; physiological direction left-to-right; experimental; PMID:2269306); mcrA, Methyl-coenzyme M reductase I subunit alpha (P11558; physiological direction left-to-right; experimental; PMID:2269306, PMID:25691570, PMID:27140643, PMID:3350018); mcrB, Methyl-coenzyme M reductase I subunit beta (P11560; physiological direction left-to-right; experimental; PMID:2269306, PMID:25691570, PMID:27140643, PMID:3350018); mcrG, Methyl-coenzyme M reductase I subunit gamma (P11562; physiological direction left-to-right; experimental; PMID:2269306, PMID:25691570, PMID:27140643, PMID:3350018); mrtA, Methyl-coenzyme M reductase II subunit alpha (P58815; physiological direction left-to-right; experimental; PMID:2269306); mrtG, Methyl-coenzyme M reductase II subunit gamma (P58816; physiological direction left-to-right; experimental; PMID:2269306)
- Methanothermobacter thermautotrophicus (strain ATCC 29096 / DSM 1053 / JCM 10044 / NBRC 100330 / Delta H) (Methanobacterium thermoautotrophicum): mcrA, Methyl-coenzyme M reductase subunit alpha (O27232; physiological direction left-to-right; experimental; PMID:2269306, PMID:3122735); mcrG, Methyl-coenzyme M reductase I subunit gamma (O27233; physiological direction left-to-right; experimental; PMID:2269306, PMID:3122735); mcrB, Methyl-coenzyme M reductase I subunit beta (O27236; physiological direction left-to-right; experimental; PMID:2269306, PMID:3122735); mrtA, Methyl-coenzyme M reductase II subunit alpha (P21110; physiological direction left-to-right; experimental; PMID:2269306); mrtB, Methyl-coenzyme M reductase II subunit beta (P21111; physiological direction left-to-right; experimental; PMID:2269306); mrtG, Methyl-coenzyme M reductase II subunit gamma (P21112; physiological direction left-to-right; experimental; PMID:2269306)
- Methanocaldococcus jannaschii (strain ATCC 43067 / DSM 2661 / JAL-1 / JCM 10045 / NBRC 100440) (Methanococcus jannaschii): mcrB, Methyl-coenzyme M reductase I subunit beta (Q58252; physiological direction left-to-right; by similarity); mcrG, Methyl-coenzyme M reductase I subunit gamma (Q58255; physiological direction left-to-right; by similarity); mcrA, Methyl-coenzyme M reductase I subunit alpha (Q58256; physiological direction left-to-right; by similarity); mrtG, Methyl-coenzyme M reductase II subunit gamma (Q60387; physiological direction left-to-right; by similarity); mrtB, Methyl-coenzyme M reductase II subunit beta (Q60390; physiological direction left-to-right; by similarity); mrtA, Methyl-coenzyme M reductase II subunit alpha (Q60391; physiological direction left-to-right; by similarity)
- Methanococcus vannielii: mcrB, Methyl-coenzyme M reductase subunit beta (P07956; physiological direction left-to-right; by similarity); mcrA, Methyl-coenzyme M reductase subunit alpha (P07961; physiological direction left-to-right; by similarity); mcrG, Methyl-coenzyme M reductase subunit gamma (P07963; physiological direction left-to-right; by similarity)
- Methanococcus voltae: mcrA, Methyl-coenzyme M reductase subunit alpha (P11559; physiological direction left-to-right; by similarity); mcrB, Methyl-coenzyme M reductase subunit beta (P11561; physiological direction left-to-right; by similarity); mcrG, Methyl-coenzyme M reductase subunit gamma (P11563; physiological direction left-to-right; by similarity)
- Methanopyrus kandleri (strain AV19 / DSM 6324 / JCM 9639 / NBRC 100938): mcrA, Methyl-coenzyme M reductase I subunit alpha (Q49605; physiological direction left-to-right; by similarity)
- Methanosarcina acetivorans (strain ATCC 35395 / DSM 2834 / JCM 12185 / C2A): mcrA, Methyl-coenzyme M reductase subunit alpha (Q8THH1; physiological direction left-to-right; by similarity)
- Methanosarcina barkeri (strain Fusaro / DSM 804): mcrB, Methyl-coenzyme M reductase subunit beta (P07955; physiological direction left-to-right; by similarity); mcrA, Methyl-coenzyme M reductase subunit alpha (P07962; physiological direction left-to-right; by similarity); mcrG, Methyl-coenzyme M reductase subunit gamma (P07964; physiological direction left-to-right; by similarity)
- Methanothermus fervidus: mcrA, Methyl-coenzyme M reductase subunit alpha (P12971; physiological direction left-to-right; by similarity); mcrB, Methyl-coenzyme M reductase subunit beta (P12972; physiological direction left-to-right; by similarity); mcrG, Methyl-coenzyme M reductase subunit gamma (P12973; physiological direction left-to-right; by similarity)
- Methanothermus fervidus (strain ATCC 43054 / DSM 2088 / JCM 10308 / V24 S): mrtB, Methyl-coenzyme M reductase II subunit beta (Q49171; physiological direction left-to-right; by similarity); mrtG, Methyl-coenzyme M reductase II subunit gamma (Q49173; physiological direction left-to-right; by similarity); mrtA, Methyl-coenzyme M reductase II subunit alpha (Q49174; physiological direction left-to-right; by similarity)

Literature: PMID:11072815, PMID:20857468, PMID:19243132, PMID:17725644, PMID:17902704, PMID:20014831, PMID:18712421, PMID:8223602, PMID:9367957, PMID:16966321
